pyrimidine ribonucleosides salvage II

Organisms with evidence: Arabidopsis thaliana col, Escherichia coli K-12 substr. MG1655, Saccharomyces cerevisiae
Source: MetaCyc

Identifier: PWY-6556
Pathway class: Pyrimidine Nucleotide Salvage; Pyrimidine Ribonucleoside Degradation
Part of: superpathway of pyrimidine ribonucleosides salvage
Expected taxonomic range: Archaea; Fungi; Bacteria; Viridiplantae
Key reactions: uridine nucleosidase
References: PMID 11782482, 16769123, 15772079, 21828290, 22857534, 10469156, 8982282, 19293370, 19563437, 22616996, 10024464, 16669783

Summary:
General Background

The essential ribonucleoside triphosphates ( UTP and CTP) can be synthesized either de novo (see superpathway of pyrimidine ribonucleotides de novo biosynthesis) or by utilizing free pyrimidine bases ( uracil and cytosine) or their nucleosides ( uridine and cytidine) by importing them from the environment. Both free bases and nucleosides can be imported into the cell by specialized transporters [PMID 8982282, 22616996, 22857534]. On the other hand, nucleotides (which are phosphorylated) can not be imported due to their negative charge, and thus can not be salvaged from the environment.

Salvage is very important for many types of organisms and cells. Studies with the plant Arabidopsis thaliana showed that uracil salvage is necessary for early development [PMID 19563437] and that uridine salvage plays a crucial role in photoassimilate allocation and partioning [PMID 21828290]. The inability to salvage uracil caused a light-dependent dramatic pale-green to albino phenotype, dwarfism and the inability to produce viable progeny in loss-of-function mutants [PMID 19563437]. In mammals it is generally accepted that only the liver and kidney maintain de novo pyrimidine and purine synthesis, and supply other tissues and organs, including the brain, with pyrimidine nucleosides (mainly uridine) and purine nucleosides and bases for nucleotide synthesis [PMID 11782482, 15772079, 16769123].

Any of the pyrimidine bases and pyrimidine nucleosides can in theory serve as a total source of pyrimidine for ribonucleoside triphosphates biosynthesis (and subsequently for deoxyribonucleoside triphosphates synthesis). It is well documented that yeast prefer to salvage nucleobases, while animals prefer the salvage of nucleosides.

About This Pathway

In this pathway, the pyrimidine nucleoside cytidine is first deaminated by cytidine deaminase to uridine [PMID 10024464, 10469156], which is hydrolyzed by ribonucleoside hydrolase to free the pyrimidine base uracil by removal of the sugar ribose group [PMID 19293370].

The resulting uracil base can be salvaged to form a pyrimidine nucleotide (see pyrimidine nucleobases salvage I and pyrimidine ribonucleosides salvage I). Alternatively, uracil can be degraded to β-alanine by releasing NH3 and CO2 in a three step reductive pathway ( uracil degradation I (reductive)). β-Alanine is a precursor of pentothenate and coenzyme A.

The overall metabolic outcome of this pathway, the conversion of cytidine to uracil, can also be achieved by a different pathway, as described in pyrimidine ribonucleosides salvage III.

Mammals do not have the enzyme ribonucleoside hydrolase and thus can not salvage uridine by this pathway. Instead they utilize a nucleoside kinase-based pathway (see pyrimidine nucleobases salvage I).

Reactions in order:
1. H+ + H2O + cytidine => uridine + ammonium (EC 3.5.4.5; CYTIDEAM2-RXN)
   enzyme: cytidine deaminase [Bacillus subtilis], encoded by cdd (BSU25300); cofactors: Zn2+
   enzyme: cytidine deaminase [Homo sapiens], encoded by CDA (P32320)
   enzyme: cytidine deaminase [Saccharomyces cerevisiae], encoded by CDD1 (YLR245C); cofactors: Zn2+
   enzyme: cytidine deaminase [Escherichia coli], encoded by cdd (b2143); cofactors: Zn2+; inhibited by 5-fluoropyrimidin-2-one-ribonucleoside (competitive), pyrimidin-2-one-ribonucleoside (competitive); located in cytosol
   enzyme: cytidine deaminase [Arabidopsis thaliana], encoded by CDA1 (At2g19570); cofactors: Zn2+; inhibited by ammonium (competitive), uridine (competitive), o-phenanthroline
2. uridine + H2O => D-ribofuranose + uracil (EC 3.2.2.3; URIDINE-NUCLEOSIDASE-RXN)
   enzyme: uridine nucleosidase [Saccharomyces cerevisiae], encoded by URH1 (YDR400W); located in nuclear lumen, cytosol
   enzyme: uridine ribohydrolase [Arabidopsis thaliana], encoded by NSH1 (At2g36310); located in cytosol
   enzyme: uridine nucleosidase [Escherichia coli], encoded by rihA (b0651), rihC (b0030); located in cytosol
   enzyme: uridine nucleosidase [Escherichia coli], encoded by rihB (b2162); cofactors: Ca2+; located in cytosol

Genes (9): cdd, CDA, CDD1, CDA1, URH1, NSH1, rihA, rihC, rihB
